Relations of Homo sapiens CDP-ribitol(2-) in HumanCyc, through Pathway Commons
These relations were computed from reaction records, so a cited paper may support only one of the underlying steps.

CDP-ribitol(2-) is produced from CTP(4-); D-ribitol 5-phosphate(2-).